Pathway figure: An altered balance of proapoptotic and antiapoptotic molecules in trauma patients' T cells could indicate specifically increased vulnerability to apoptotic depletion
Paper: Cell-specific expression and pathway analyses reveal alterations in trauma-related human T cell and monocyte pathways. Krzysztof Laudanski, et al. Proc Natl Acad Sci U S A. 2006 Oct 17;103(42):15564-15569. PMC1592643, F3
Automatic matches of the figure's words to Homo sapiens gene names (unchecked): TNF, BID, BAD, HTRA2, DIABLO, APAF1, ROCK1, ENDOG, CAD, FAS, GAS2, FAF1, DAPK3, DAPK2, CD27, TNFRSF25

Caption: An altered balance of proapoptotic and antiapoptotic molecules in trauma patients' T cells could indicate specifically increased vulnerability to apoptotic depletion. A general apoptosis pathway was overlaid with patient genes altered at the 5% false discovery rate. (a) Expression of monocyte proapoptotic genes were unchanged or reduced (caspase 3, caspase 10, BAD, and Apa11). (b) Specific T cell expression of proapoptotic molecules was increased (caspase 3, caspase 10, Apaf1, Faf1, TWEAKR, and TRAIL2), with decreased decoy receptor signaling (TNFRSF25). (c) Analysis of the total leukocyte population failed to reveal T cell-specific changes or increases in proapoptotic molecules. Selected relevant apoptotic genes not in the standard apoptosis pathway were included for comparison.
